norbinaltorphimine
Rattus norvegicus, Comparative Toxicogenomics Database, MeSH C051844

Norbinaltorphimine affects the expression of protein:
- Lhb (PMID 15905218)

Interactions in context:
- norbinaltorphimine binds to and results in decreased activity of OPRK1 protein (PMID 15456805)
- norbinaltorphimine inhibits the reaction [Dynorphins binds to and results in increased activity of OPRK1 protein] (PMID 11676193)
- norbinaltorphimine inhibits the reaction [naloxone benzoylhydrazone binds to and results in increased activity of OPRK1 protein] (PMID 11676193)

Effects on cell and tissue processes:
- norbinaltorphimine inhibits the reaction [U 69593 results in decreased dopamine biosynthetic process], in Nucleus Accumbens (PMID 24008352)
